mitochondrial translation (GO:0032543)
Organism: Schizosaccharomyces pombe, Schizosaccharomyces pombe 972h-
Type: Gene Ontology causal activity model
mef2 might be termination, dis assembly

Activities:
1. exoribonuclease II activity, enabled by rpm1 [sequence orthology: GO_REF:0000024]
   primary_transcript => SPMIT.10.1 + SPMIT.11.1 + SPMIT.04.1 + SPMIT.09.1 + SPMIT.07.1 + SPMIT.05.1
   occurs in: mitochondrial matrix [GO_REF:0000024]
   part of: mitochondrial mRNA 3'-end processing [PMID 18304578]
   provides input for step 8 (ppr10 translation activator activity) [sequence orthology: GO_REF:0000024]; step 6 (cbp7 translation activator activity) [sequence orthology: GO_REF:0000024]; step 5 (Mrh5C translation activator complex translation activator activity) [sequence orthology: GO_REF:0000024]; step 4 (cbp8 translation activator activity) [sequence orthology: GO_REF:0000024]; step 3 (tac1 translation activator activity) [sequence orthology: GO_REF:0000024]; step 2 (ppr6 mRNA binding) [sequence orthology: GO_REF:0000024]
2. mRNA binding, enabled by ppr6 [biological aspect of ancestor: GO_REF:0000033]
   input: SPMIT.10.1
   occurs in: mitochondrial matrix [GO_REF:0000111]
   part of: mitochondrial gene expression [PMID 21727087]
   provides input for step 11 (mti2 protein-macromolecule adaptor activity) [biological aspect of ancestor: GO_REF:0000033]
3. translation activator activity, enabled by tac1 [author statement without traceable support: GO_REF:0000051]
   input: SPMIT.01.1
   occurs in: mitochondrial matrix [GO_REF:0000036]
   part of: positive regulation of mitochondrial translation [GO_REF:0000024]
   is constitutively upstream of step 11 (mti2 protein-macromolecule adaptor activity) [author statement without traceable support: GO_REF:0000051]
4. translation activator activity, enabled by cbp8 [author statement without traceable support: GO_REF:0000051]
   input: SPMIT.05.1
   occurs in: mitochondrial matrix [GO_REF:0000111]
   part of: mitochondrial translational initiation [PMID 34634819]
   is constitutively upstream of step 11 (mti2 protein-macromolecule adaptor activity) [author statement without traceable support: GO_REF:0000051]
   provides input for step 16 (mitochondrial small ribosomal subunit structural constituent of ribosome) [author statement without traceable support: GO_REF:0000051]
5. translation activator activity, enabled by Mrh5C translation activator complex (made of mrh5, mtf2, ppr4, sls1) [experimental: PMID 34634819]
   input: SPMIT.01.1
   occurs in: mitochondrial matrix [GO_REF:0000051]
   part of: positive regulation of mitochondrial translational initiation [PMID 34634819]
   is constitutively upstream of step 11 (mti2 protein-macromolecule adaptor activity) [experimental: PMID 34634819]
   provides input for step 16 (mitochondrial small ribosomal subunit structural constituent of ribosome) [experimental: PMID 34634819]
6. translation activator activity, enabled by cbp7
   input: SPMIT.05.1
   occurs in: mitochondrion [PMID 16823372, PMID 34634819]
   part of: positive regulation of mitochondrial translational initiation [PMID 34634819]
   is constitutively upstream of step 11 (mti2 protein-macromolecule adaptor activity)
   provides input for step 16 (mitochondrial small ribosomal subunit structural constituent of ribosome)
7. translation activator activity, enabled by mpa1 [mutant phenotype: PMID 28334955]
   occurs in: mitochondrial matrix [PMID 28334955]
   part of: mitochondrial translational initiation [PMID 28334955]
   directly positively regulates (+) step 8 (ppr10 translation activator activity) [mutant phenotype: PMID 28334955]
8. translation activator activity, enabled by ppr10 [experimental: PMID 34119521]
   input: SPMIT.01.1; SPMIT.04.1; SPMIT.05.1; SPMIT.07.1; SPMIT.08.1; SPMIT.09.1; SPMIT.10.1; SPMIT.11.1
   occurs in: mitochondrial matrix [PMID 28334955]
   part of: positive regulation of mitochondrial translational initiation [PMID 34119521]
   is constitutively upstream of step 11 (mti2 protein-macromolecule adaptor activity) [experimental: PMID 34119521]; step 16 (mitochondrial small ribosomal subunit structural constituent of ribosome) [experimental: PMID 34119521]
9. methionine-tRNA ligase activity, enabled by msm1 [biological aspect of ancestor: GO_REF:0000033]
   occurs in: mitochondrial matrix [GO_REF:0000111]
   part of: tRNA aminoacylation [GO_REF:0000033]
   provides input for step 10 (fmt1 methionyl-tRNA formyltransferase activity) [biological aspect of ancestor: GO_REF:0000033]
10. methionyl-tRNA formyltransferase activity, enabled by fmt1 [biological aspect of ancestor: GO_REF:0000033]
   (6R)-10-formyltetrahydrofolate(2-) (located in mitochondrion) => fMet-tRNA(fMet) [GO_REF:0000033]
   occurs in: mitochondrial matrix [GO_REF:0000036]
   part of: mitochondrial translational initiation [GO_REF:0000024]
   provides input for step 11 (mti2 protein-macromolecule adaptor activity) [biological aspect of ancestor: GO_REF:0000033]; step 17 (mitochondrial translation initiation complex protein-macromolecule adaptor activity) [biological aspect of ancestor: GO_REF:0000033]
11. protein-macromolecule adaptor activity, enabled by mti2 [experimental: PMID 40427588]
   input: fMet-tRNA(fMet)
   occurs in: mitochondrial matrix [PMID 31350787]
   part of: mitochondrial translational initiation [PMID 31350787, PMID 40427588]
   is constitutively upstream of step 12 (mti3 translation initiation factor activity) [sequence orthology: GO_REF:0000024]; step 16 (mitochondrial small ribosomal subunit structural constituent of ribosome) [sequence orthology: GO_REF:0000024]
   provides input for step 16 (mitochondrial small ribosomal subunit structural constituent of ribosome) [sequence orthology: GO_REF:0000024]
12. translation initiation factor activity, enabled by mti3 [biological aspect of ancestor, experimental: GO_REF:0000033, PMID 31350787]
   occurs in: mitochondrial matrix [PMID 31350787]
   part of: mitochondrial translational initiation [GO_REF:0000033, PMID 31350787]
   directly negatively regulates (-) step 17 (mitochondrial translation initiation complex protein-macromolecule adaptor activity) [biological aspect of ancestor, experimental: GO_REF:0000033, PMID 31350787]
13. translation elongation factor activity, enabled by guf1 [sequence orthology: GO_REF:0000024]
   occurs in: mitochondrial matrix [GO_REF:0000024]
   part of: mitochondrial translational elongation [GO_REF:0000024]
   directly positively regulates (+) step 25 (mitochondrial large ribosomal subunit peptidyltransferase activity) [sequence orthology: GO_REF:0000024]
14. peptide chain release factor N(5)-glutamine methyltransferase activity, enabled by mtq1 [sequence similarity: GO_REF:0000024]
   occurs in: mitochondrial matrix [GO_REF:0000036]
   part of: mitochondrial translational termination [GO_REF:0000036]
   directly negatively regulates (-) step 29 (mrf1 translation release factor activity) [sequence similarity: GO_REF:0000024]
15. GTP binding, enabled by gep3 [evidence: GO_REF:0000002]
   occurs in: mitochondrial matrix [GO_REF:0000051]
   part of: mitochondrial small ribosomal subunit assembly [GO_REF:0000024]
   is constitutively upstream of step 16 (mitochondrial small ribosomal subunit structural constituent of ribosome) [evidence: GO_REF:0000002]
16. structural constituent of ribosome, enabled by mitochondrial small ribosomal subunit (made of SPBC16A3.14, SPBC3H7.04, SPRRNA.02, bot1, cox24, fyv4, mrp10, mrp17, mrp2, mrp21, mrp4, mrp5, mrp51, mrps12, mrps16, mrps17, mrps18, mrps26, mrps28, mrps8, mrps9, mug178, nam9, rsm10, rsm18, rsm19, rsm23, rsm24, rsm25, rsm27, rsm7, sws2, var1) [direct assay: PMID 36797353]
   occurs in: mitochondrial matrix [GO_REF:0000111]
   part of: mitochondrial translation [GO_REF:0000111]
   provides input for step 17 (mitochondrial translation initiation complex protein-macromolecule adaptor activity) [direct assay: PMID 36797353]
17. protein-macromolecule adaptor activity, enabled by mitochondrial translation initiation complex
   input: mRNA
   occurs in: mitochondrial matrix [GO_REF:0000111]
   part of: mitochondrial translational initiation [GO_REF:0000111]
   is constitutively upstream of step 19 (mitochondrial large ribosomal subunit protein-macromolecule adaptor activity); step 18 (mti2 GTPase activity)
18. GTPase activity, enabled by mti2 [sequence orthology: GO_REF:0000024]
   occurs in: mitochondrial matrix [PMID 31350787]
   part of: mitochondrial translational initiation
   is constitutively upstream of step 23 (tuf1 protein-macromolecule adaptor activity) [sequence orthology: GO_REF:0000024]
19. protein-macromolecule adaptor activity, enabled by mitochondrial large ribosomal subunit (made of SPCC777.17c, SPRRNA.01, aco2, img1, img2, mhr1, mrp11, mrp20, mrp49, mrp7, mrpl1, mrpl10, mrpl12, mrpl15, mrpl16, mrpl17, mrpl19, mrpl20, mrpl22, mrpl23, mrpl24, mrpl25, mrpl27, mrpl28, mrpl3, mrpl31, mrpl32, mrpl33, mrpl35, mrpl37, mrpl38, mrpl39, mrpl4, mrpl40, mrpl44, mrpl50, mrpl51, mrpl6, mrpl7, mrpl8, mrpl9, mrx14, new15, rml2, rtc6, tam9, yml6)
   occurs in: mitochondrial matrix [GO_REF:0000051]
   part of: mitochondrial translational initiation [GO_REF:0000051]
   provides input for step 20 (mdm38 ribosome binding)
20. ribosome binding, enabled by mdm38 [evidence: GO_REF:0000002]
   occurs in: matrix side of mitochondrial inner membrane [GO_REF:0000111]
   part of: mitochondrial translational initiation [GO_REF:0000024]
   is constitutively upstream of step 21 (tsf1 guanyl-nucleotide exchange factor activity) [evidence: GO_REF:0000002]
21. guanyl-nucleotide exchange factor activity, enabled by tsf1 [sequence orthology: GO_REF:0000024]
   occurs in: mitochondrial matrix [GO_REF:0000036]
   part of: mitochondrial translational elongation [GO_REF:0000033]
   directly positively regulates (+) step 22 (tuf1 GTPase activity)
22. GTPase activity, enabled by tuf1 [sequence orthology: GO_REF:0000024]
   occurs in: mitochondrial matrix [GO_REF:0000024]
   part of: mitochondrial translational elongation [GO_REF:0000033]
   directly negatively regulates (-) step 23 (tuf1 protein-macromolecule adaptor activity) [sequence orthology: GO_REF:0000024]
23. protein-macromolecule adaptor activity, enabled by tuf1
   input: alpha-aminoacyl-tRNA
   occurs in: mitochondrial matrix [GO_REF:0000024]
   part of: mitochondrial translational elongation [GO_REF:0000033]
   is constitutively upstream of step 35 (mitochondrial small ribosomal subunit molecular adaptor activity)
   provides input for step 25 (mitochondrial large ribosomal subunit peptidyltransferase activity); step 24 (gfm1 translation elongation factor activity)
24. translation elongation factor activity, enabled by gfm1 [biological aspect of ancestor: GO_REF:0000033]
   occurs in: mitochondrial matrix [GO_REF:0000036]
   is constitutively upstream of step 25 (mitochondrial large ribosomal subunit peptidyltransferase activity) [biological aspect of ancestor: GO_REF:0000033]
25. peptidyltransferase activity, enabled by mitochondrial large ribosomal subunit [author statement without traceable support: GO_REF:0000051]
   occurs in: mitochondrial matrix [GO_REF:0000051]
   output: cox1; cob1
   part of: mitochondrial translational elongation [GO_REF:0000051]
   is constitutively upstream of step 29 (mrf1 translation release factor activity) [author statement without traceable support: GO_REF:0000051]; step 32 (mss51 activity) [author statement without traceable support: GO_REF:0000051]; step 31 (Cbp3p-Cbp6 complex mitochondrial ribosome binding); step 26 (mba1 mitochondrial large ribosomal subunit binding) [author statement without traceable support: GO_REF:0000051]; step 30 (mrx15 activity) [author statement without traceable support: GO_REF:0000051]
   provides input for step 28 (pth4 peptidyl-tRNA hydrolase activity) [author statement without traceable support: GO_REF:0000051]; step 27 (pth3 peptidyl-tRNA hydrolase activity) [author statement without traceable support: GO_REF:0000051]; step 32 (mss51 activity) [author statement without traceable support: GO_REF:0000051]; step 26 (mba1 mitochondrial large ribosomal subunit binding) [author statement without traceable support: GO_REF:0000051]
26. mitochondrial large ribosomal subunit binding, enabled by mba1 [sequence orthology: GO_REF:0000024]
   occurs in: mitochondrial inner membrane [GO_REF:0000002, GO_REF:0000033]
   part of: protein insertion into mitochondrial inner membrane from matrix [GO_REF:0000002, GO_REF:0000033]
27. peptidyl-tRNA hydrolase activity, enabled by pth3 [sequence orthology: GO_REF:0000024]
   occurs in: mitochondrion [GO_REF:0000033]
   part of: maintenance of translational fidelity [GO_REF:0000111]
28. peptidyl-tRNA hydrolase activity, enabled by pth4 [biological aspect of ancestor: GO_REF:0000033]
   part of: maintenance of translational fidelity
29. translation release factor activity, enabled by mrf1 [sequence similarity: GO_REF:0000024]
   occurs in: mitochondrial matrix [GO_REF:0000111]
   output: cob1; cox1; cox2; cox3; atp6; atp8; atp9; var1
   part of: mitochondrial translational termination [GO_REF:0000024]
   is constitutively upstream of step 34 (rrf1 ribosome binding) [sequence similarity: GO_REF:0000024]; step 33 (gfm2 GTPase activity) [sequence similarity: GO_REF:0000024]
30. activity of mrx15 [no data found: GO_REF:0000015]
   input: cox1
   occurs in: mitochondrial membrane [GO_REF:0000044]
   part of: mitochondrial respiratory chain complex IV assembly [GO_REF:0000024]
31. mitochondrial ribosome binding, enabled by Cbp3p-Cbp6 complex
   input: cob1
   occurs in: mitochondrial inner membrane
   part of: mitochondrial respiratory chain complex III assembly
32. activity of mss51 [no data found: GO_REF:0000015]
   input: cox1
   occurs in: matrix side of mitochondrial inner membrane [PMID 19858289]
   part of: mitochondrial respiratory chain complex IV assembly [PMID 22349564]
33. GTPase activity, enabled by gfm2 [biological aspect of ancestor: GO_REF:0000033]
   occurs in: mitochondrial matrix [GO_REF:0000036]
   part of: ribosome disassembly [GO_REF:0000033]
34. ribosome binding, enabled by rrf1
   occurs in: mitochondrion [GO_REF:0000033, PMID 16823372, PMID 18782833]
   part of: ribosome disassembly
35. molecular adaptor activity, enabled by mitochondrial small ribosomal subunit
   occurs in: mitochondrial matrix [GO_REF:0000051]
   part of: mitochondrial translational elongation [GO_REF:0000051]

Gene products: SPBC16A3.14, SPBC3H7.04, SPCC777.17c, SPMIT.01.1, SPMIT.04.1, SPMIT.05.1, SPMIT.07.1, SPMIT.08.1, SPMIT.09.1, SPMIT.10.1, SPMIT.11.1, SPRRNA.01, SPRRNA.02, aco2, atp6, atp8, atp9, bot1, cbp7, cbp8, cob1, cox1, cox2, cox24, cox3, fmt1, fyv4, gep3, gfm1, gfm2, guf1, img1, img2, mba1, mdm38, mhr1, mpa1, mrf1, mrh5, mrp10, mrp11, mrp17, mrp2, mrp20, mrp21, mrp4, mrp49, mrp5, mrp51, mrp7, mrpl1, mrpl10, mrpl12, mrpl15, mrpl16, mrpl17, mrpl19, mrpl20, mrpl22, mrpl23, mrpl24, mrpl25, mrpl27, mrpl28, mrpl3, mrpl31, mrpl32, mrpl33, mrpl35, mrpl37, mrpl38, mrpl39, mrpl4, mrpl40, mrpl44, mrpl50, mrpl51, mrpl6, mrpl7, mrpl8, mrpl9, mrps12, mrps16, mrps17, mrps18, mrps26, mrps28, mrps8, mrps9, mrx14, mrx15, msm1, mss51, mtf2, mti2, mti3, mtq1, mug178, nam9, new15, ppr10, ppr4, ppr6, pth3, pth4, rml2, rpm1, rrf1, rsm10, rsm18, rsm19, rsm23, rsm24, rsm25, rsm27, rsm7, rtc6, sls1, sws2, tac1, tam9, tsf1, tuf1, var1, yml6